Curated chemical-gene interactions, Comparative Toxicogenomics Database
Organism: Sus scrofa

Effects on cell and tissue processes:
- [deoxynivalenol affects regulation of cellular metabolic process] which results in decreased abundance of the compound, in Intestinal Mucosa, Cell Line (PMID 35307453)

Compound: Ciguatoxins (MeSH D002922)
